enabled by mpv17 Drer
Organism: Danio rerio
Type: Gene Ontology causal activity model
Gene products: mpv17

Activities:
1. activity of mpv17 [mutant phenotype: PMID 30833296]
   is causally upstream of regulation of mitochondrial DNA metabolic process [mutant phenotype: PMID 30833296]
2. activity of mpv17 [mutant phenotype: PMID 30833296]
   is causally upstream of UDP biosynthetic process [mutant phenotype: PMID 30833296]